Organism: Escherichia coli K-12 MG1655
Source: CoryneRegNet 7

Activated targets (1):
- btsT (b4354), pyruvate:H(+) symporter: site TGAGTGGTTATTTTAGGGATGTAAGCGGT, experimental (RegulonDB)

Regulon: btsR regulon
Regulator gene: b2125, DNA-binding transcriptional dual regulator BtsR
